iECIAI39_1322: Transport, Inner Membrane (part 3 of 3)
Organism: Escherichia coli IAI39
328 reactions and 229 genes.

218. Phosphatidylethanolamine transport via ABC system (n-C16:0, periplasm) (PE160abcpp)
   ATP [cytosol] + H2O [cytosol] + Phosphatidylethanolamine (dihexadecanoyl, n-C16:0) [cytosol] → ADP [cytosol] + H+ [cytosol] + Phosphatidylethanolamine (dihexadecanoyl, n-C16:0) [periplasm] + Phosphate [cytosol]
   Genes: msbA [ECIAI39_2233]

219. Phosphatidylethanolamine transport via ABC system (n-C16:1, periplasm) (PE161abcpp)
   ATP [cytosol] + H2O [cytosol] + Phosphatidylethanolamine (dihexadec-9enoyl, n-C16:1) [cytosol] → ADP [cytosol] + H+ [cytosol] + Phosphatidylethanolamine (dihexadec-9enoyl, n-C16:1) [periplasm] + Phosphate [cytosol]
   Genes: msbA [ECIAI39_2233]

220. Phosphatidylethanolamine transport via ABC system (n-C18:0, periplasm) (PE180abcpp)
   ATP [cytosol] + H2O [cytosol] + Phosphatidylethanolamine (dioctadecanoyl, n-C18:0) [cytosol] → ADP [cytosol] + H+ [cytosol] + Phosphatidylethanolamine (dioctadecanoyl, n-C18:0) [periplasm] + Phosphate [cytosol]
   Genes: msbA [ECIAI39_2233]

221. Phosphatidylethanolamine transport via ABC system (n-C18:1, periplasm) (PE181abcpp)
   ATP [cytosol] + H2O [cytosol] + Phosphatidylethanolamine (dioctadec-11-enoyl, n-C18:1) [cytosol] → ADP [cytosol] + H+ [cytosol] + Phosphatidylethanolamine (dioctadec-11-enoyl, n-C18:1) [periplasm] + Phosphate [cytosol]
   Genes: msbA [ECIAI39_2233]

222. Protoheme transport via ABC system (periplasm) (PHEMEabcpp), EC 3.6.3.41
   ATP [cytosol] + H2O [cytosol] + Protoheme [cytosol] → ADP [cytosol] + H+ [cytosol] + Protoheme [periplasm] + Phosphate [cytosol]
   Genes: ccmA [ECIAI39_2339] and ccmB [ECIAI39_2338] and ccmC [ECIAI39_2337] and ccmD [ECIAI39_2336] and ccmE [ECIAI39_2335]

223. L-phenylalanine reversible transport via proton symport (periplasm) (PHEt2rpp)
   H+ [periplasm] + L-Phenylalanine [periplasm] ⇌ H+ [cytosol] + L-Phenylalanine [cytosol]
   Genes: yddG [ECIAI39_1735] or aroP [ECIAI39_0112] or pheP [ECIAI39_0551]

224. Phosphatidylglycerol transport via ABC system (n-C12:0, periplasm) (PG120abcpp)
   ATP [cytosol] + H2O [cytosol] + Phosphatidylglycerol (didodecanoyl, n-C12:0) [cytosol] → ADP [cytosol] + H+ [cytosol] + Phosphatidylglycerol (didodecanoyl, n-C12:0) [periplasm] + Phosphate [cytosol]
   Genes: msbA [ECIAI39_2233]

225. Phosphatidylglycerol transport via ABC system (n-C14:0, periplasm) (PG140abcpp)
   ATP [cytosol] + H2O [cytosol] + Phosphatidylglycerol (ditetradecanoyl, n-C14:0) [cytosol] → ADP [cytosol] + H+ [cytosol] + Phosphatidylglycerol (ditetradecanoyl, n-C14:0) [periplasm] + Phosphate [cytosol]
   Genes: msbA [ECIAI39_2233]

226. Phosphatidylglycerol transport via ABC system (n-C14:1, periplasm) (PG141abcpp)
   ATP [cytosol] + H2O [cytosol] + Phosphatidylglycerol (ditetradec-7-enoyl, n-C14:1) [cytosol] → ADP [cytosol] + H+ [cytosol] + Phosphatidylglycerol (ditetradec-7-enoyl, n-C14:1) [periplasm] + Phosphate [cytosol]
   Genes: msbA [ECIAI39_2233]

227. Phosphatidylglycerol transport via ABC system (n-C16:0, periplasm) (PG160abcpp)
   ATP [cytosol] + H2O [cytosol] + Phosphatidylglycerol (dihexadecanoyl, n-C16:0) [cytosol] → ADP [cytosol] + H+ [cytosol] + Phosphatidylglycerol (dihexadecanoyl, n-C16:0) [periplasm] + Phosphate [cytosol]
   Genes: msbA [ECIAI39_2233]

228. Phosphatidylglycerol transport via ABC system (n-C16:1, periplasm) (PG161abcpp)
   ATP [cytosol] + H2O [cytosol] + Phosphatidylglycerol (dihexadec-9-enoyl, n-C16:1) [cytosol] → ADP [cytosol] + H+ [cytosol] + Phosphatidylglycerol (dihexadec-9-enoyl, n-C16:1) [periplasm] + Phosphate [cytosol]
   Genes: msbA [ECIAI39_2233]

229. Phosphatidylglycerol transport via ABC system (n-C18:0, periplasm) (PG180abcpp)
   ATP [cytosol] + H2O [cytosol] + Phosphatidylglycerol (dioctadecanoyl, n-C18:0) [cytosol] → ADP [cytosol] + H+ [cytosol] + Phosphatidylglycerol (dioctadecanoyl, n-C18:0) [periplasm] + Phosphate [cytosol]
   Genes: msbA [ECIAI39_2233]

230. Phosphatidylglycerol transport via ABC system (n-C18:1, periplasm) (PG181abcpp)
   ATP [cytosol] + H2O [cytosol] + Phosphatidylglycerol (dioctadec-11-enoyl, n-C18:1) [cytosol] → ADP [cytosol] + H+ [cytosol] + Phosphatidylglycerol (dioctadec-11-enoyl, n-C18:1) [periplasm] + Phosphate [cytosol]
   Genes: msbA [ECIAI39_2233]

231. 3-phenylpropionate transport via proton symport, reversible (periplasm) (PPPNt2rpp)
   H+ [periplasm] + Phenylpropanoate [periplasm] ⇌ H+ [cytosol] + Phenylpropanoate [cytosol]
   Genes: hcaT [ECIAI39_2737]

232. L-Prolinylglycine (Pro-Gly) transport via ABC system (periplasm) (PROGLYabcpp)
   ATP [cytosol] + H2O [cytosol] + L-Prolinylglycine [periplasm] → ADP [cytosol] + H+ [cytosol] + Phosphate [cytosol] + L-Prolinylglycine [cytosol]
   Genes: dppA [ECIAI39_4053] and dppB [ECIAI39_4052] and dppC [ECIAI39_4051] and dppD [ECIAI39_4050] and dppF [ECIAI39_4049]

233. L-proline transport via ABC system (periplasm) (PROabcpp)
   ATP [cytosol] + H2O [cytosol] + L-Proline [periplasm] → ADP [cytosol] + H+ [cytosol] + Phosphate [cytosol] + L-Proline [cytosol]
   Genes: proV [ECIAI39_2867] and proW [ECIAI39_2868] and proX [ECIAI39_2869]

234. L-proline reversible transport via proton symport (periplasm) (PROt2rpp)
   H+ [periplasm] + L-Proline [periplasm] ⇌ H+ [cytosol] + L-Proline [cytosol]
   Genes: proP [ECIAI39_4534]

235. Na+/Proline-L symporter (periplasm) (PROt4pp)
   Sodium [periplasm] + L-Proline [periplasm] → Sodium [cytosol] + L-Proline [cytosol]
   Genes: putP [ECIAI39_2140]

236. Pantothenate sodium symporter (periplasm) (PNTOt4pp)
   Sodium [periplasm] + (R)-Pantothenate [periplasm] → Sodium [cytosol] + (R)-Pantothenate [cytosol]
   Genes: panF [ECIAI39_3758]

237. Propanal transport via channel (periplasm) (PPALtpp)
   Propanal [cytosol] ⇌ Propanal [periplasm]

238. Na+/Propionate symporter (periplasm) (PPAt4pp)
   Sodium [periplasm] + Propionate (n-C3:0) [periplasm] → Sodium [cytosol] + Propionate (n-C3:0) [cytosol]
   Genes: putP [ECIAI39_2140]

239. Putrescine transport via ABC system (periplasm) (PTRCabcpp), EC 3.6.3.31
   ATP [cytosol] + H2O [cytosol] + Putrescine [periplasm] → ADP [cytosol] + H+ [cytosol] + Phosphate [cytosol] + Putrescine [cytosol]
   Genes: (potF [ECIAI39_0834] and potG [ECIAI39_0835] and potH [ECIAI39_0836] and potI [ECIAI39_0837]) or (potA [ECIAI39_2034] and potB [ECIAI39_2035] and potC [ECIAI39_2036] and potD [ECIAI39_2037])

240. Putrescine/ornithine antiporter (periplasm) (PTRCORNt7pp)
   Ornithine [cytosol] + Putrescine [periplasm] ⇌ Ornithine [periplasm] + Putrescine [cytosol]
   Genes: potE [ECIAI39_0650]

241. Arginine/ornithine antiporter (periplasm) (ARGORNt7pp)
   L-Arginine [periplasm] + Ornithine [cytosol] ⇌ L-Arginine [cytosol] + Ornithine [periplasm]
   Genes: ydgI [ECIAI39_1453]

242. Arginine/agmatine antiport (periplasm) (ARGAGMt7pp)
   Agmatine [cytosol] + L-Arginine [periplasm] ⇌ Agmatine [periplasm] + L-Arginine [cytosol]
   Genes: adiC [ECIAI39_4539]

243. L-arginine transport out via proton antiport (cytoplasm to periplasm) (ARGt3pp)
   L-Arginine [cytosol] + H+ [periplasm] → L-Arginine [periplasm] + H+ [cytosol]
   Genes: argO [ECIAI39_3337]

244. L-arginine transport via ABC system (periplasm) (ARGabcpp), EC 3.6.3.21
   L-Arginine [periplasm] + ATP [cytosol] + H2O [cytosol] → ADP [cytosol] + L-Arginine [cytosol] + H+ [cytosol] + Phosphate [cytosol]
   Genes: (argT [ECIAI39_2459] and hisM [ECIAI39_2456] and hisP [ECIAI39_2455] and hisQ [ECIAI39_2457]) or (artI [ECIAI39_0843] and artJ [ECIAI39_0840] and artM [ECIAI39_0841] and artP [ECIAI39_0844] and artQ [ECIAI39_0842])

245. Ornithine transport via ABC system (periplasm) (ORNabcpp), EC 3.6.3.21
   ATP [cytosol] + H2O [cytosol] + Ornithine [periplasm] → ADP [cytosol] + H+ [cytosol] + Ornithine [cytosol] + Phosphate [cytosol]
   Genes: argT [ECIAI39_2459] and hisM [ECIAI39_2456] and hisP [ECIAI39_2455] and hisQ [ECIAI39_2457]

246. Putrescine transport in via proton symport (PTRCt2pp)
   H+ [periplasm] + Putrescine [periplasm] → H+ [cytosol] + Putrescine [cytosol]
   Genes: puuP [ECIAI39_1647] or potE [ECIAI39_0650]

247. Pyridoxamine import (PYDAMtpp)
   Pyridoxamine [periplasm] → Pyridoxamine [cytosol]

248. Pyridoxine import (PYDXNtpp)
   Pyridoxine [periplasm] → Pyridoxine [cytosol]

249. Pyridoxal import (PYDXtpp)
   Pyridoxal [periplasm] → Pyridoxal [cytosol]

250. Quinate transport (periplasm) (QUIN2tpp)
   Quinate [periplasm] ⇌ Quinate [cytosol]

251. D-ribose transport via ABC system (periplasm) (RIBabcpp), EC 3.6.3.17
   ATP [cytosol] + H2O [cytosol] + D-Ribose [periplasm] → ADP [cytosol] + H+ [cytosol] + Phosphate [cytosol] + D-Ribose [cytosol]
   Genes: (rbsA [ECIAI39_4354] and rbsB [ECIAI39_4356] and rbsC [ECIAI39_4355] and rbsD [ECIAI39_4353]) or (alsA [ECIAI39_4511] and alsB [ECIAI39_4512] and alsC [ECIAI39_4510])

252. L-serine reversible transport via proton symport (periplasm) (SERt2rpp)
   H+ [periplasm] + L-Serine [periplasm] ⇌ H+ [cytosol] + L-Serine [cytosol]
   Genes: sdaC [ECIAI39_3218] or tdcC [ECIAI39_3617]

253. L-serine via sodium symport (periplasm) (SERt4pp)
   Sodium [periplasm] + L-Serine [periplasm] → Sodium [cytosol] + L-Serine [cytosol]
   Genes: sstT [ECIAI39_3586]

254. NMN permease (periplasm) (NMNPtpp)
   NMN [periplasm] → NMN [cytosol]
   Genes: pnuC [ECIAI39_0719]

255. L-rhamnose transport via proton symport (periplasm) (RMNtpp)
   H+ [periplasm] + L-Rhamnose [periplasm] → H+ [cytosol] + L-Rhamnose [cytosol]
   Genes: rhaT [ECIAI39_3088]

256. NMN transport via NMN glycohydrolase (periplasm) (NMNt7pp), EC 3.2.2.14
   H2O [cytosol] + NMN [periplasm] → H+ [cytosol] + Nicotinamide [cytosol] + Alpha-D-Ribose 5-phosphate [cytosol]

257. D-sorbitol transport via PEP:Pyr PTS (periplasm) (SBTptspp)
   Phosphoenolpyruvate [cytosol] + D-Sorbitol [periplasm] → Pyruvate [cytosol] + D-Sorbitol 6-phosphate [cytosol]
   Genes: ptsH [ECIAI39_2561] and ptsI [ECIAI39_2562] and srlA [ECIAI39_2888] and srlB [ECIAI39_2890] and srlE [ECIAI39_2889]

258. Shikimate transport in via proton symport (periplasm) (SKMt2pp)
   H+ [periplasm] + Shikimate [periplasm] → H+ [cytosol] + Shikimate [cytosol]
   Genes: shiA [ECIAI39_1064]

259. Sucrose transport via PEP:Pyr  (periplasm) (SUCptspp)
   Phosphoenolpyruvate [cytosol] + Sucrose [periplasm] → Pyruvate [cytosol] + Sucrose 6-phosphate [cytosol]
   Genes: crr [ECIAI39_2563] and murP [ECIAI39_2574] and ptsH [ECIAI39_2561] and ptsI [ECIAI39_2562]

260. Sulfoacetate transport via ABC system (periplasm) (SULFACabcpp)
   ATP [cytosol] + H2O [cytosol] + Sulfoacetate [periplasm] → ADP [cytosol] + H+ [cytosol] + Phosphate [cytosol] + Sulfoacetate [cytosol]
   Genes: ssuA [ECIAI39_2211] and ssuB [ECIAI39_2214] and ssuC [ECIAI39_2213]

261. D-tartrate transport via proton symport (3 H) (periplasm) (TARTt2_3pp)
   3 H+ [periplasm] + D-tartrate [periplasm] → 3 H+ [cytosol] + D-tartrate [cytosol]
   Genes: dcuB [ECIAI39_4547]

262. Thymine transport out via proton antiport (periplasm) (THYMt3pp)
   H+ [periplasm] + Thymine [cytosol] → H+ [cytosol] + Thymine [periplasm]

263. Thiol:disulfide reductase (DsbC) (TDSR1)
   Protein disulfide isomerase II (oxidized) [periplasm] + Fused thiol:disulfide interchange protein (reduced) [cytosol] → Protein disulfide isomerase II (reduced) [periplasm] + Fused thiol:disulfide interchange protein (oxidized) [cytosol]
   Genes: dsbC [ECIAI39_3309] and dipZ [ECIAI39_4601]

264. Thiol:disulfide reductase (DsbG) (TDSR2)
   Fused thiol:disulfide interchange protein (reduced) [cytosol] + Periplasmic disulfide isomerase/thiol-disulphide oxidase (oxidized) [periplasm] → Fused thiol:disulfide interchange protein (oxidized) [cytosol] + Periplasmic disulfide isomerase/thiol-disulphide oxidase (reduced) [periplasm]
   Genes: dipZ [ECIAI39_4601] and dsbG [ECIAI39_0582]

265. Thymidine transport in via proton symport (periplasm) (THMDt2pp_copy1)
   H+ [periplasm] + Thymidine [periplasm] → H+ [cytosol] + Thymidine [cytosol]
   Genes: nupC [ECIAI39_2539] or nupG [ECIAI39_3388]

266. Thymidine transport in via proton symport (periplasm) (THMDt2pp_copy2)
   H+ [periplasm] + Thymidine [periplasm] ⇌ H+ [cytosol] + Thymidine [cytosol]
   Genes: xapB [ECIAI39_2548]

267. Thiamine transport via ABC system (periplasm) (THMabcpp)
   ATP [cytosol] + H2O [cytosol] + Thiamin [periplasm] → ADP [cytosol] + H+ [cytosol] + Phosphate [cytosol] + Thiamin [cytosol]
   Genes: tbpA [ECIAI39_0073] and thiP [ECIAI39_0072] and thiQ [ECIAI39_0071]

268. Uracil transport in via proton symport (periplasm) (URAt2pp_copy1)
   H+ [periplasm] + Uracil [periplasm] → H+ [cytosol] + Uracil [cytosol]
   Genes: uraA [ECIAI39_2638]

269. Uracil transport in via proton symport (periplasm) (URAt2pp_copy2)
   H+ [periplasm] + Uracil [periplasm] ⇌ H+ [cytosol] + Uracil [cytosol]
   Genes: rutG [ECIAI39_2149]

270. Urea transport via facilitate diffusion (periplasm) (UREAtpp)
   Urea [periplasm] ⇌ Urea [cytosol]
   Genes: glpF [ECIAI39_3069]

271. Trehalose transport via PEP:Pyr PTS (periplasm) (TREptspp), EC 2.7.1.69
   Phosphoenolpyruvate [cytosol] + Trehalose [periplasm] → Pyruvate [cytosol] + Alpha,alpha'-Trehalose 6-phosphate [cytosol]
   Genes: crr [ECIAI39_2563] and ptsH [ECIAI39_2561] and ptsI [ECIAI39_2562] and treB [ECIAI39_4715]

272. Uridine transport in via proton symport (periplasm) (URIt2pp_copy1)
   H+ [periplasm] + Uridine [periplasm] → H+ [cytosol] + Uridine [cytosol]
   Genes: nupC [ECIAI39_2539] or nupG [ECIAI39_3388]

273. Uridine transport in via proton symport (periplasm) (URIt2pp_copy2)
   H+ [periplasm] + Uridine [periplasm] ⇌ H+ [cytosol] + Uridine [cytosol]
   Genes: xapB [ECIAI39_2548]

274. L-tryptophan reversible transport via proton symport (periplasm) (TRPt2rpp)
   H+ [periplasm] + L-Tryptophan [periplasm] ⇌ H+ [cytosol] + L-Tryptophan [cytosol]
   Genes: mtr [ECIAI39_3658] or tnaB [ECIAI39_4313] or yddG [ECIAI39_1735] or aroP [ECIAI39_0112]

275. L-valine transport via ABC system (periplasm) (VALabcpp)
   ATP [cytosol] + H2O [cytosol] + L-Valine [periplasm] → ADP [cytosol] + H+ [cytosol] + Phosphate [cytosol] + L-Valine [cytosol]
   Genes: livF [ECIAI39_3935] and livG [ECIAI39_3936] and livH [ECIAI39_3938] and livJ [ECIAI39_3941] and livM [ECIAI39_3937]

276. L-valine reversible transport via proton symport (periplasm) (VALt2rpp)
   H+ [periplasm] + L-Valine [periplasm] ⇌ H+ [cytosol] + L-Valine [cytosol]
   Genes: brnQ [ECIAI39_0281] or (ygaH [ECIAI39_2872] and ygaZ [ECIAI39_2871])

277. Xanthine transport in via proton symport (periplasm) (XANt2pp)
   H+ [periplasm] + Xanthine [periplasm] → H+ [cytosol] + Xanthine [cytosol]
   Genes: yicE [ECIAI39_4176] or ygfO [ECIAI39_3297]

278. Xanthine reversible transport (periplasm) (XANtpp)
   Xanthine [periplasm] ⇌ Xanthine [cytosol]

279. Xanthosine transport via proton symport (periplasm) (XTSNt2rpp)
   H+ [periplasm] + Xanthosine [periplasm] ⇌ H+ [cytosol] + Xanthosine [cytosol]
   Genes: xapB [ECIAI39_2548]

280. L-xylulose transport in via proton symport (periplasm) (XYLUt2pp)
   H+ [periplasm] + L-Xylulose [periplasm] → H+ [cytosol] + L-Xylulose [cytosol]
   Genes: yiaM [ECIAI39_4089] and yiaN [ECIAI39_4090] and yiaO [ECIAI39_4091]

281. D-xylose transport via ABC system (periplasm) (XYLabcpp)
   ATP [cytosol] + H2O [cytosol] + D-Xylose [periplasm] → ADP [cytosol] + H+ [cytosol] + Phosphate [cytosol] + D-Xylose [cytosol]
   Genes: xylF [ECIAI39_4078] and xylG [ECIAI39_4079] and xylH [ECIAI39_4080]

282. 1-deoxy-d-xyluose transport (DXYLUDtpp)
   1-deoxy-D-xylulose [periplasm] + H+ [periplasm] → 1-deoxy-D-xylulose [cytosol] + H+ [cytosol]

283. L-tyrosine reversible transport via proton symport (periplasm) (TYRt2rpp)
   H+ [periplasm] + L-Tyrosine [periplasm] ⇌ H+ [cytosol] + L-Tyrosine [cytosol]
   Genes: yddG [ECIAI39_1735] or tyrP [ECIAI39_1145] or aroP [ECIAI39_0112] or pheP [ECIAI39_0551]

284. 4-hydroxy-L-threonine transport (4HTHRtrpp)
   4-Hydroxy-L-threonine [periplasm] + H+ [periplasm] ⇌ 4-Hydroxy-L-threonine [cytosol] + H+ [cytosol]
   Genes: tdcC [ECIAI39_3617]

285. N-Acetyl-D-galactosamine transport via PEP:Pyr PTS  (periplasm) (ACGALptspp)
   N-Acetyl-D-galactosamine [periplasm] + Phosphoenolpyruvate [cytosol] → N Acetyl D galactosamine 6 phosphate [cytosol] + Pyruvate [cytosol]
   Genes: agaV [ECIAI39_3632] and ECIAI39_3633 and ECIAI39_3634 and ECIAI39_3635 and agaA [ECIAI39_3636]

286. L-arabinose transport via ABC system (periplasm) (ARBabcpp), EC 3.6.3.17
   L-Arabinose [periplasm] + ATP [cytosol] + H2O [cytosol] → ADP [cytosol] + L-Arabinose [cytosol] + H+ [cytosol] + Phosphate [cytosol]
   Genes: araF [ECIAI39_1152] and araG [ECIAI39_1153] and araH [ECIAI39_1154]

287. L-arabinose transport via proton symport (periplasm) (ARBt2rpp)
   L-Arabinose [periplasm] + H+ [periplasm] ⇌ L-Arabinose [cytosol] + H+ [cytosol]
   Genes: araE [ECIAI39_3261]

288. L-arabinose transport via proton antiport (periplasm) (ARBt3ipp)
   L-Arabinose [cytosol] + H+ [periplasm] → L-Arabinose [periplasm] + H+ [cytosol]
   Genes: ydeA [ECIAI39_1824]

289. Citrate transport out via proton antiport (periplasm) (CITt3pp)
   Citrate [cytosol] + H+ [periplasm] → Citrate [periplasm] + H+ [cytosol]

290. Citrate transport via succinate antiport (periplasm) (CITt7pp)
   Citrate [periplasm] + Succinate [cytosol] → Citrate [cytosol] + Succinate [periplasm]
   Genes: citT [ECIAI39_0588]

291. Succinate transport via proton symport (2 H) (periplasm) (SUCCt2_2pp)
   2 H+ [periplasm] + Succinate [periplasm] → 2 H+ [cytosol] + Succinate [cytosol]
   Genes: dctA [ECIAI39_4031]

292. Succinate:aspartate antiporter (periplasm) (SUCASPtpp)
   L-Aspartate [periplasm] + Succinate [cytosol] → L-Aspartate [cytosol] + Succinate [periplasm]
   Genes: dcuA [ECIAI39_4603] or dcuB [ECIAI39_4547] or dcuC [ECIAI39_0597] Closed in the default model.

293. Succintate transport via proton symport (3 H) (periplasm) (SUCCt2_3pp)
   3 H+ [periplasm] + Succinate [periplasm] → 3 H+ [cytosol] + Succinate [cytosol]
   Genes: dcuB [ECIAI39_4547] or dcuA [ECIAI39_4603]

294. Succinate transport out via proton antiport (periplasm) (SUCCt3pp)
   H+ [periplasm] + Succinate [cytosol] → H+ [cytosol] + Succinate [periplasm]

295. Tartrate/succinate antiporter (periplasm) (TARTRt7pp)
   Succinate [cytosol] + L-tartrate [periplasm] ⇌ Succinate [periplasm] + L-tartrate [cytosol]
   Genes: ygjE [ECIAI39_3559]

296. Succinate:fumarate antiporter (periplasm) (SUCFUMtpp)
   Fumarate [periplasm] + Succinate [cytosol] → Fumarate [cytosol] + Succinate [periplasm]
   Genes: dcuB [ECIAI39_4547] or dcuC [ECIAI39_0597] or dcuA [ECIAI39_4603] Closed in the default model.

297. Succinate:malate antiporter (periplasm) (SUCMALtpp)
   L-Malate [periplasm] + Succinate [cytosol] → L-Malate [cytosol] + Succinate [periplasm]
   Genes: dcuA [ECIAI39_4603] or dcuB [ECIAI39_4547] or dcuC [ECIAI39_0597] Closed in the default model.

298. L-malate transport out via proton antiport (periplasm) (MALt3pp)
   H+ [periplasm] + L-Malate [cytosol] → H+ [cytosol] + L-Malate [periplasm]

299. Malate transport via proton symport (2 H) (periplasm) (MALt2_2pp)
   2 H+ [periplasm] + L-Malate [periplasm] → 2 H+ [cytosol] + L-Malate [cytosol]
   Genes: dctA [ECIAI39_4031]

300. Malate transport via proton symport (3 H) (periplasm) (MALt2_3pp)
   3 H+ [periplasm] + L-Malate [periplasm] → 3 H+ [cytosol] + L-Malate [cytosol]
   Genes: dcuB [ECIAI39_4547] or dcuA [ECIAI39_4603]

301. Succinate:D-tartrate antiporter (periplasm) (SUCTARTtpp)
   Succinate [cytosol] + D-tartrate [periplasm] → Succinate [periplasm] + D-tartrate [cytosol]
   Genes: dcuB [ECIAI39_4547] Closed in the default model.

302. Lysine/Cadaverine antiporter (periplasm) (CADVtpp)
   1,5-Diaminopentane [cytosol] + H+ [periplasm] + L-Lysine [periplasm] → 1,5-Diaminopentane [periplasm] + H+ [cytosol] + L-Lysine [cytosol]
   Genes: cadB [ECIAI39_4561]

303. L-lysine transport out via proton antiport (cytoplasm to periplasm) (LYSt3pp)
   H+ [periplasm] + L-Lysine [cytosol] → H+ [cytosol] + L-Lysine [periplasm]
   Genes: argO [ECIAI39_3337]

304. L-lysine transport via ABC system (periplasm) (LYSabcpp), EC 3.6.3.21
   ATP [cytosol] + H2O [cytosol] + L-Lysine [periplasm] → ADP [cytosol] + H+ [cytosol] + L-Lysine [cytosol] + Phosphate [cytosol]
   Genes: argT [ECIAI39_2459] and hisM [ECIAI39_2456] and hisP [ECIAI39_2455] and hisQ [ECIAI39_2457]

305. L-lysine transport in via proton symport (periplasm) (LYSt2pp)
   H+ [periplasm] + L-Lysine [periplasm] → H+ [cytosol] + L-Lysine [cytosol]
   Genes: lysP [ECIAI39_2296]

306. L-cysteine export via ABC system (cytoplasm to periplasm) (CYSabc2pp), EC 3.6.3.21
   ATP [cytosol] + L-Cysteine [cytosol] + H2O [cytosol] → ADP [cytosol] + L-Cysteine [periplasm] + H+ [cytosol] + Phosphate [cytosol]
   Genes: cydC [ECIAI39_2264] and cydD [ECIAI39_2263]

307. L-cysteine uptake via ABC system (periplasm) (CYSabcpp), EC 3.6.3.21
   ATP [cytosol] + L-Cysteine [periplasm] + H2O [cytosol] → ADP [cytosol] + L-Cysteine [cytosol] + H+ [cytosol] + Phosphate [cytosol]

308. L-cysteine export via facilitated transport (CYStpp)
   L-Cysteine [cytosol] → L-Cysteine [periplasm]
   Genes: yfiK [ECIAI39_2786] or eamA [ECIAI39_1835]

309. D-carnitine transport via ABC system (periplasm) (CRNDabcpp)
   ATP [cytosol] + D-Carnitine [periplasm] + H2O [cytosol] → ADP [cytosol] + D-Carnitine [cytosol] + H+ [cytosol] + Phosphate [cytosol]
   Genes: proV [ECIAI39_2867] and proW [ECIAI39_2868] and proX [ECIAI39_2869]

310. D-carnitine outward transport (H+ antiport) (CRNDt2rpp)
   D-Carnitine [periplasm] + H+ [periplasm] ⇌ D-Carnitine [cytosol] + H+ [cytosol]
   Genes: proP [ECIAI39_4534]

311. L-carnitine/D-carnitine antiporter (periplasm) (CRNt8pp)
   D-Carnitine [cytosol] + L-Carnitine [periplasm] → D-Carnitine [periplasm] + L-Carnitine [cytosol]
   Genes: caiT [ECIAI39_0041]

312. Formate transport via proton symport (uptake only, periplasm) (FORt2pp)
   Formate [periplasm] + H+ [periplasm] → Formate [cytosol] + H+ [cytosol]
   Genes: focA [ECIAI39_2244] or focB [ECIAI39_2632]

313. Formate transport via diffusion (cytoplasm to periplasm) (FORtppi)
   Formate [cytosol] → Formate [periplasm]
   Genes: focA [ECIAI39_2244] or focB [ECIAI39_2632]

314. Glutathione export via ABC system (cytoplasm to periplasm) (GTHRDabc2pp)
   ATP [cytosol] + Reduced glutathione [cytosol] + H2O [cytosol] → ADP [cytosol] + Reduced glutathione [periplasm] + H+ [cytosol] + Phosphate [cytosol]
   Genes: cydC [ECIAI39_2264] and cydD [ECIAI39_2263]

315. Reduced glutathione via ABC system (periplasm) (GTHRDabcpp)
   ATP [cytosol] + Reduced glutathione [periplasm] + H2O [cytosol] → ADP [cytosol] + Reduced glutathione [cytosol] + H+ [cytosol] + Phosphate [cytosol]
   Genes: yliA [ECIAI39_0806] and yliB [ECIAI39_0807] and yliC [ECIAI39_0808] and yliD [ECIAI39_0809]

316. Lactose transport via proton aniport (periplasm) (LCTSt3ipp)
   H+ [periplasm] + Lactose [cytosol] → H+ [cytosol] + Lactose [periplasm]
   Genes: setB [ECIAI39_2310] or ydeA [ECIAI39_1824]

317. Lactose transport via proton symport (periplasm) (LCTStpp)
   H+ [periplasm] + Lactose [periplasm] ⇌ H+ [cytosol] + Lactose [cytosol]
   Genes: lacY [ECIAI39_0335]

318. Melibiose transport in via symport (periplasm) (MELIBt2pp)
   H+ [periplasm] + Melibiose [periplasm] → H+ [cytosol] + Melibiose [cytosol]
   Genes: melB [ECIAI39_4544]

319. Melibiose transport in via antiport (periplasm) (MELIBt3ipp)
   H+ [periplasm] + Melibiose [cytosol] → H+ [cytosol] + Melibiose [periplasm]
   Genes: ydeA [ECIAI39_1824]

320. Spermidine transport via ABC system (periplasm) (SPMDabcpp), EC 3.6.3.31
   ATP [cytosol] + H2O [cytosol] + Spermidine [periplasm] → ADP [cytosol] + H+ [cytosol] + Phosphate [cytosol] + Spermidine [cytosol]
   Genes: potA [ECIAI39_2034] and potB [ECIAI39_2035] and potC [ECIAI39_2036] and potD [ECIAI39_2037]

321. Spermidine transport out via proton antiport (periplasm) (SPMDt3pp)
   H+ [periplasm] + Spermidine [cytosol] → H+ [cytosol] + Spermidine [periplasm]
   Genes: mdtI [ECIAI39_1459] and mdtJ [ECIAI39_1458]

322. L-threonine transport via ABC system (periplasm) (THRabcpp)
   ATP [cytosol] + H2O [cytosol] + L-Threonine [periplasm] → ADP [cytosol] + H+ [cytosol] + Phosphate [cytosol] + L-Threonine [cytosol]
   Genes: livF [ECIAI39_3935] and livG [ECIAI39_3936] and livH [ECIAI39_3938] and livJ [ECIAI39_3941] and livM [ECIAI39_3937]

323. L-threonine efflux transport via proton antiport (periplasm) (THRt2pp)
   H+ [periplasm] + L-Threonine [cytosol] → H+ [cytosol] + L-Threonine [periplasm]
   Genes: rhtA [ECIAI39_0791] or rhtC [ECIAI39_3186]

324. L-threonine reversible transport via proton symport (periplasm) (THRt2rpp)
   H+ [periplasm] + L-Threonine [periplasm] ⇌ H+ [cytosol] + L-Threonine [cytosol]
   Genes: tdcC [ECIAI39_3617]

325. L-threonine  via sodium symport (periplasm) (THRt4pp)
   Sodium [periplasm] + L-Threonine [periplasm] → Sodium [cytosol] + L-Threonine [cytosol]
   Genes: sstT [ECIAI39_3586]

326. D-arabinose transport via proton symport (periplasm) (DARBt2rpp)
   D Arabinose [periplasm] + H+ [periplasm] ⇌ D Arabinose [cytosol] + H+ [cytosol]
   Genes: araE [ECIAI39_3261]

327. D-arabinose transport via proton antiport (periplasm) (DARBt3ipp)
   D Arabinose [cytosol] + H+ [periplasm] → D Arabinose [periplasm] + H+ [cytosol]
   Genes: ydeA [ECIAI39_1824]

328. D-arabinose transport via ABC system (periplasm) (DARBabcpp)
   D Arabinose [periplasm] + ATP [cytosol] + H2O [cytosol] → ADP [cytosol] + D Arabinose [cytosol] + H+ [cytosol] + Phosphate [cytosol]
   Genes: araF [ECIAI39_1152] and araG [ECIAI39_1153] and araH [ECIAI39_1154]